MNXR115637: glutamate--tRNA(Gln) ligase

Reaction: diphosphate (MNXM11) + AMP (MNXM728294) + an L-glutamyl-[tRNAGlu] (MNXM731033) = ATP (MNXM3) + L-glutamate (MNXM741173) + a tRNAGlx (MNXM7849)
Not balanced or not checked.
Compounds:
- diphosphate (MNXM11; chebi:33019), HO7P2, charge -3, SMILES [H]OP(=O)([O-])OP(=O)([O-])[O-]
- AMP (MNXM728294; chebi:456215), C10H12N5O7P, charge -2, SMILES NC1=NC=NC2=C1N=CN2[C@@H]1O[C@H](COP(=O)([O-])[O-])[C@@H](O)[C@H]1O
- an L-glutamyl-[tRNAGlu] (MNXM731033; metacycM:Charged-GLT-tRNAs), C33H41N12O24P3*, charge -3, SMILES [*]OP(=O)([O-])OC[C@H]1O[C@@H](N2C=CC(N)=NC2=O)[C@H](O)[C@@H]1OP(=O)([O-])OC[C@H]1O[C@@H](N2C=CC(N)=NC2=O)[C@H](O)[C@@H]1OP(=O)([O-])OC[C@H]1O[C@@H](N2C=NC3=C(N)N=CN=C32)[C@H](OC(=O)[C@@H]([NH3+])CCC(=O)[O-])[C@@H]1O
- ATP (MNXM3; chebi:30616), C10H12N5O13P3, charge -4, SMILES NC1=NC=NC2=C1N=CN2[C@@H]1O[C@H](COP(=O)([O-])OP(=O)([O-])OP(=O)([O-])[O-])[C@@H](O)[C@H]1O
- L-glutamate (MNXM741173; chebi:29985), C5H8NO4, charge -1, SMILES [NH3+][C@@H](CCC(=O)[O-])C(=O)[O-]
- a tRNAGlx (MNXM7849; metacycM:GLX-tRNAs), C28H34N11O21P3*, charge -3, SMILES [*]OP(=O)([O-])OC[C@H]1O[C@@H](N2C=CC(N)=NC2=O)[C@H](O)[C@@H]1OP(=O)([O-])OC[C@H]1O[C@@H](N2C=CC(N)=NC2=O)[C@H](O)[C@@H]1OP(=O)([O-])OC[C@H]1O[C@@H](N2C=NC3=C(N)N=CN=C32)[C@H](O)[C@@H]1O
EC numbers: 6.1.1.24 (glutamate--tRNA(Gln) ligase)

The same reaction in each source database:
- MetaCyc 6.1.1.24-RXN: a tRNAGlx + L-glutamate + ATP => an L-glutamyl-[tRNAGlx] + diphosphate + AMP
